An enzyme

[Reaction]
ATP + ceramide = ADP + ceramide 1-phosphate

[Reactions in KEGG]
ATP + N-Acylsphingosine <=> ADP + Ceramide 1-phosphate (R01495)

[Substrates]
ATP; ceramide

[Products]
ADP; ceramide 1-phosphate

[Pathways]
Sphingolipid metabolism (map00600)
Metabolic pathways (map01100)

Name of this enzyme: ceramide kinase
EC 2.7.1.138
Class: Transferases > Transferring phosphorus-containing groups > Phosphotransferases with an alcohol group as acceptor
Systematic name: ATP:ceramide 1-phosphotransferase
Also called: acylsphingosine kinase

[Orthologs]
ceramide kinase (CERK, K04715): human CERK; Arabidopsis ACD5

[History]
EC 2.7.1.138 created 1992

[References]
Bajjalieh SM et al. Synaptic vesicle ceramide kinase. A calcium-stimulated lipid kinase that co-purifies with brain synaptic vesicles. J Biol Chem 264:14354-60 (1989) PMID:2547795
